MNXR180204: TR_met695_c_x

Reaction: 3-Oxo-OPC8-CoA [side 1] = 3-Oxo-OPC8-CoA [side 2]
Mass and charge balanced. Transport between compartments.

The same reaction in each source database:
- ModelSEED rxn32691 (TR_met695_c_x): OPC8-3-ketoacyl-CoA [inside] = OPC8-3-ketoacyl-CoA [outside]
- ModelSEED rxn32693 (TR_met695_c_m): OPC8-3-ketoacyl-CoA [inside] = OPC8-3-ketoacyl-CoA [outside]
